Category: Clathrin (Clathrin)
Organism: Homo sapiens
Source: TCDB, family

Members (5):
1. CLINT1, CLTA, CLTB, CLTC, CLTCL1